Reaction catalysed:
- a 4-carboxy-3-alkylbut-(2E)-enoyl-[ACP] + H(+) = a 3-alkylbut-(2E)-enoyl-[ACP] + CO2
Rhea reactions: a 4-carboxy-3-alkylbut-(2E)-enoyl-[ACP] + H(+) = a 3-alkylbut-(2E)-enoyl-[ACP] + CO2 (RHEA:78991)

This is EC 4.1.1.125, 4-carboxy-3-alkylbut-2-enoyl-[ACP] decarboxylase.
Other names: 3-carboxymethyl-alk-2-enyl-[acyl-carrier protein] decarboxylase
Class: Lyases (EC 4.-.-.-) > Carbon-carbon lyases (EC 4.1.-.-) > Carboxy-lyases (EC 4.1.1.-)
Comments:
- This family of enzymes participates in a process that introduces a methyl branch into nascent polyketide products.
- The process begins with EC 4.1.1.124, which converts the common extender unit malonyl-[ACP] to acetyl-[ACP]. The enzyme is a mutated form of a ketosynthase enzyme, in which a Cys residue in the active site is modified to a Ser residue, leaving the decarboxylase function intact, but nulifying the ability of the enzyme to form a carbon-carbon bond.
- Next, EC 2.3.3.22 utilizes the acetyl group to introduce the branch at the beta position of 3-oxoacyl intermediates attached to a polyketide synthase, forming a 3-hydroxy-3-carboxymethyl intermediate.
- This is followed by dehydration catalyzed by EC 4.2.1.181 (often referred to as an ECH1 domain) leaving a 3-carboxymethyl group and forming a double bond between the alpha and beta carbons.
- The process concludes with decarboxylation catalyzed by EC 4.1.1.125 (often referred to as an ECH2 domain) leaving a methyl branch at the beta carbon.
- The enzymes are usually encoded by a cluster of genes referred to as an "HMGS cassette", based on the similarity of the key enzyme to EC 2.3.3.10.
